OptFlux repository model iCA1273: Alternate Carbon Metabolism
Organism: an organism that the file does not name
180 reactions and 158 genes.

1. 2 dehydro D gluconate reductase NADH
   2 Dehydro D gluconate + H+ + Nicotinamide adenine dinucleotide reduced → D Gluconate + NAD+  (cytosol)
   Genes: ECW_m3825

2. 5 dehydro D gluconate reductase, EC 1.1.1, 1.1.1.69
   5 Dehydro D gluconate + H+ + Nicotinamide adenine dinucleotide phosphate reduced ⇌ D Gluconate + NADP+  (cytosol)
   Genes: ECW_m4626

3. gluconokinase, EC 2.7.1.12
   ATP + D Gluconate → 6 Phospho D gluconate + ADP + H+  (cytosol)
   Genes: ECW_m4628 or ECW_m3696

4. 2 dehydro D gluconate reductase NADPH, EC 1.1.1.215
   2 Dehydro D gluconate + H+ + Nicotinamide adenine dinucleotide phosphate reduced → D Gluconate + NADP+  (cytosol)
   Genes: ECW_m3825

5. 3 hydroxycinnamate hydroxylase, EC 1.14.13.127
   3 hydroxycinnamic acid + H+ + Nicotinamide adenine dinucleotide reduced + O2 → 2 3 dihydroxicinnamic acid + H2O + NAD+  (cytosol)
   Genes: ECW_m0425

6. 2 3 dihydroxycinnamate 1 2 dioxygenase, EC 1.13.11.16
   2 3 dihydroxicinnamic acid + O2 → H+ + 2 hydroxy 6 ketononatrienedioate  (cytosol)
   Genes: ECW_m0426

7. 2 hydroxy 6 ketononotrienedioate hydrolase, EC 3.7.1.14
   H2O + 2 hydroxy 6 ketononatrienedioate → Fumarate + H+ + 2 Oxopent 4 enoate  (cytosol)
   Genes: ECW_m0427

8. 2 oxopent 4 enoate hydratase, EC 4.2.1.80
   H2O + 2 Oxopent 4 enoate → 4 Hydroxy 2 oxopentanoate  (cytosol)
   Genes: ECW_m0428

9. 4 hydroxy 2 oxopentanoate aldolase, EC 4.1.2, 4.1.2.n4, 4.1.3.39
   4 Hydroxy 2 oxopentanoate → Acetaldehyde + Pyruvate  (cytosol)
   Genes: ECW_m0430

10. aldehyde dehydrogenase acetaldehyde NAD, EC 1.2.1.3, 1.2.1.5
   Acetaldehyde + H2O + NAD+ → Acetate + 2 H+ + Nicotinamide adenine dinucleotide reduced  (cytosol)
   Genes: ECW_m1396

11. aldehyde dehydrogenase acetaldehyde NADP, EC 1.2.1.-, 1.2.1.4, 1.2.1.5
   Acetaldehyde + H2O + NADP+ → Acetate + 2 H+ + Nicotinamide adenine dinucleotide phosphate reduced  (cytosol)
   Genes: ECW_m3863

12. 2 dehydro 3 deoxy 6 phosphogalactonate aldolase, EC 4.1.2.21, 4.1.2.55
   2 Dehydro 3 deoxy D galactonate 6 phosphate ⇌ Glyceraldehyde 3 phosphate + Pyruvate  (cytosol)
   Genes: ECW_m3992

13. Tagatose bisphosphate aldolase, EC 4.1.2.40
   D Tagatose 1 6 biphosphate ⇌ Dihydroxyacetone phosphate + Glyceraldehyde 3 phosphate  (cytosol)
   Genes: (ECW_m3400 and ECW_m3407) or (ECW_m2296 and ECW_m2297)

14. L fuculose 1 phosphate aldolase, EC 4.1.2.17
   L Fuculose 1 phosphate ⇌ Dihydroxyacetone phosphate + L Lactaldehyde  (cytosol)
   Genes: ECW_m3010 or ECW_m2940

15. glycerol 3 phosphate dehydrogenase NADP, EC 1.1.1.94
   Glycerol 3 phosphate + NADP+ ⇌ Dihydroxyacetone phosphate + H+ + Nicotinamide adenine dinucleotide phosphate reduced  (cytosol)
   Genes: ECW_m3887

16. Rhamnulose 1 phosphate aldolase, EC 4.1.2.19
   L Rhamnulose 1 phosphate ⇌ Dihydroxyacetone phosphate + L Lactaldehyde  (cytosol)
   Genes: ECW_m4211

17. lactaldehyde dehydrogenase, EC 1.2.1.22
   H2O + L Lactaldehyde + NAD+ → 2 H+ + L Lactate + Nicotinamide adenine dinucleotide reduced  (cytosol)
   Genes: ECW_m1544

18. lacaldehyde reductase S propane 1 2 diol forming, EC 1.1.1.77
   H+ + L Lactaldehyde + Nicotinamide adenine dinucleotide reduced ⇌ S Propane 1 2 diol + NAD+  (cytosol)
   Genes: ECW_m3009

19. methylisocitrate lyase, EC 4.1.3.30
   methylisocitrate ⇌ Pyruvate + Succinate  (cytosol)
   Genes: ECW_m0410

20. Propanoyl CoA succinate CoA transferase, EC 2.8.3.1
   Propanoyl CoA + Succinate → Propionate n C3 0 + Succinyl CoA  (cytosol)
   Genes: ECW_m3175

21. acetate CoA ligase ADP forming, EC 6.2.1.13
   ATP + CoA + Propionate n C3 0 → ADP + Phosphate + Propanoyl CoA  (cytosol)
   Genes: ECW_m0413

22. 2 methylcitrate synthase, EC 2.3.3.5
   H2O + Oxaloacetate + Propanoyl CoA → 2 Methylcitrate + CoA + H+  (cytosol)
   Genes: ECW_m0411

23. 2 methylcitrate dehydratase, EC 4.2.1.79
   2 Methylcitrate → cis 2 Methylaconitate + H2O  (cytosol)
   Genes: ECW_m0412

24. 2 methylisocitrate dehydratase
   cis 2 Methylaconitate + H2O → methylisocitrate  (cytosol)
   Genes: ECW_m0115

25. Phosphate acetyltransferase, EC 2.3.1.222, 2.3.1.8
   Phosphate + Propanoyl CoA → CoA + Propanoyl phosphate  (cytosol)
   Genes: ECW_m2486

26. Propionate kinase, EC 2.7.2.15
   ADP + Propanoyl phosphate ⇌ ATP + Propionate n C3 0  (cytosol)
   Genes: ECW_m3384

27. Methylmalonyl CoA mutase, EC 5.4.99.2
   Succinyl CoA → R Methylmalonyl CoA  (cytosol)
   Genes: ECW_m3172

28. methylmalonyl CoA epimerase, EC 5.1.99.1
   R Methylmalonyl CoA ⇌ S Methylmalonyl CoA  (cytosol)

29. Methylmalonyl CoA decarboxylase, EC 4.1.1.41, 4.1.1.9
   H+ + S Methylmalonyl CoA → CO2 + Propanoyl CoA  (cytosol)
   Genes: ECW_m3174

30. 3 3 hydroxy phenyl propionate hydroxylase, EC 1.14.13.127
   3 3 hydroxy phenyl propionate + H+ + Nicotinamide adenine dinucleotide reduced + O2 → 3 2 3 Dihydroxyphenyl propanoate + H2O + NAD+  (cytosol)
   Genes: ECW_m0425

31. 2 3 dihydroxypheylpropionate 1 2 dioxygenase, EC 1.13.11.16
   3 2 3 Dihydroxyphenyl propanoate + O2 → H+ + 2 Hydroxy 6 oxonona 2 4 diene 1 9 dioate  (cytosol)
   Genes: ECW_m0426

32. 2 hydroxy 6 ketonona 2 4 dienedioic acid hydrolase, EC 3.7.1.14
   H2O + 2 Hydroxy 6 oxonona 2 4 diene 1 9 dioate → H+ + 2 Oxopent 4 enoate + Succinate  (cytosol)
   Genes: ECW_m0427

33. arabinose 5 phosphate isomerase, EC 5.3.1.13
   D Ribulose 5 phosphate ⇌ D Arabinose 5 phosphate  (cytosol)
   Genes: ECW_m2907 or ECW_m3469

34. alpha amylase
   1 4 alpha D glucan → Maltohexaose  (cytosol)
   Genes: ECW_m2101

35. Amylomaltase maltohexaose, EC 2.4.1.25
   Maltose + Maltohexaose → D Glucose + Maltoheptaose  (cytosol)
   Genes: ECW_m3674

36. D glucose O acetyltransferase, EC 2.3.1.79
   Acetyl CoA + D Glucose ⇌ 6 Acetyl D glucose + CoA  (cytosol)
   Genes: ECW_m0531

37. xylose isomerase, EC 5.3.1.5
   D Glucose ⇌ D Fructose  (cytosol)
   Genes: ECW_m3839

38. fructokinase
   D Fructose + ATP → D Fructose 6 phosphate + ADP  (cytosol)
   Genes: ECW_m2595

39. D fructose 6 phosphate phosphatase
   D Fructose 6 phosphate + H2O → D Fructose + Phosphate  (cytosol)
   Genes: ECW_m0880

40. hexokinase D fructoseATP, EC 2.7.1.1, 2.7.1.4
   ATP + D Fructose → ADP + D Fructose 6 phosphate + H+  (cytosol)
   Genes: ECW_m0464

41. mannitol 1 phosphate 5 dehydrogenase, EC 1.1.1.17
   D Mannitol 1 phosphate + NAD+ ⇌ D Fructose 6 phosphate + H+ + Nicotinamide adenine dinucleotide reduced  (cytosol)
   Genes: ECW_m3876

42. mannose 6 phosphate isomerase, EC 5.3.1.8
   D Mannose 6 phosphate ⇌ D Fructose 6 phosphate  (cytosol)
   Genes: ECW_m1778

43. sorbitol 6 phosphate dehydrogenase, EC 1.1.1.140
   NAD+ + D Sorbitol 6 phosphate ⇌ D Fructose 6 phosphate + H+ + Nicotinamide adenine dinucleotide reduced  (cytosol)
   Genes: ECW_m2904

44. Maltodextrin glucosidase maltoheptaose, EC 3.2.1.20
   H2O + Maltoheptaose → D Glucose + Maltohexaose  (cytosol)
   Genes: ECW_m0472

45. Maltodextrin glucosidase maltohexaose, EC 3.2.1.20
   H2O + Maltohexaose → D Glucose + Maltopentaose  (cytosol)
   Genes: ECW_m0472

46. Amylomaltase maltopentaose, EC 2.4.1.25
   Maltose + Maltopentaose → D Glucose + Maltohexaose  (cytosol)
   Genes: ECW_m3674

47. Maltodextrin phosphorylase maltohexaose, EC 2.4.1.1
   Maltohexaose + Phosphate ⇌ D Glucose 1 phosphate + Maltopentaose  (cytosol)
   Genes: ECW_m3675

48. Maltodextrin phosphorylase maltopentaose, EC 2.4.1.1
   Maltopentaose + Phosphate ⇌ D Glucose 1 phosphate + Maltotetraose  (cytosol)
   Genes: ECW_m3675

49. Maltodextrin phosphorylase maltoheptaose, EC 2.4.1.1
   Maltoheptaose + Phosphate ⇌ D Glucose 1 phosphate + Maltohexaose  (cytosol)
   Genes: ECW_m3675

50. phosphoglucomutase, EC 5.4.2.2, 5.4.2.5, 5.4.2.8
   D Glucose 1 phosphate ⇌ D Glucose 6 phosphate  (cytosol)
   Genes: ECW_m0741 or ECW_m2889

51. Fructoselysine phosphate deglycase
   fructoselysine Phosphate + H2O ⇌ D Glucose 6 phosphate + L Lysine  (cytosol)
   Genes: ECW_m3627

52. alpha alpha trehalose phosphate synthase UDP forming, EC 2.4.1.15
   D Glucose 6 phosphate + UDPglucose → H+ + alpha alpha' Trehalose 6 phosphate + UDP  (cytosol)
   Genes: ECW_m2071

53. trehalose 6 phosphate hydrolase, EC 3.2.1.122, 3.2.1.93
   H2O + alpha alpha' Trehalose 6 phosphate → D Glucose 6 phosphate + D Glucose  (cytosol)
   Genes: ECW_m4600

54. trehalose phosphatase, EC 3.1.3.12
   H2O + alpha alpha' Trehalose 6 phosphate → Phosphate + Trehalose  (cytosol)
   Genes: ECW_m2072

55. alpha alpha trehalase, EC 3.2.1.28
   H2O + Trehalose → 2 D Glucose  (cytosol)
   Genes: ECW_m3782

56. UDPglucose hexose 1 phosphate uridylyltransferase, EC 2.7.7.12
   alpha D Galactose 1 phosphate + UDPglucose ⇌ D Glucose 1 phosphate + UDPgalactose  (cytosol)
   Genes: ECW_m0813

57. UDPglucose 4 epimerase, EC 5.1.3.2
   UDPglucose ⇌ UDPgalactose  (cytosol)
   Genes: ECW_m0814

58. Amylomaltase maltotetraose, EC 2.4.1.25
   Maltose + Maltotetraose → D Glucose + Maltopentaose  (cytosol)
   Genes: ECW_m3674

59. Maltodextrin glucosidase maltopentaose, EC 3.2.1.20, 3.2.1.74
   H2O + Maltopentaose → D Glucose + Maltotetraose  (cytosol)
   Genes: ECW_m0472

60. Maltodextrin glucosidase maltotetraose
   H2O + Maltotetraose → D Glucose + Maltotriose  (cytosol)
   Genes: ECW_m0472

61. Amylomaltase maltotriose, EC 2.4.1.25
   Maltose + Maltotriose → D Glucose + Maltotetraose  (cytosol)
   Genes: ECW_m3674

62. Maltodextrin glucosidase maltotriose, EC 3.2.1.20
   H2O + Maltotriose → D Glucose + Maltose  (cytosol)
   Genes: ECW_m0472

63. maltose O acetyltransferase, EC 2.3.1.79
   Acetyl CoA + Maltose ⇌ Acetyl maltose + CoA  (cytosol)
   Genes: ECW_m0531

64. alpha amylase periplasm
   1 4 alpha D glucan → Maltohexaose  (periplasm)
   Genes: ECW_m3845

65. Arbutin 6 phosphate glucohydrolase, EC 3.2.1.86
   Arbutin 6 phosphate + H2O → D Glucose 6 phosphate + Hydroquinone  (cytosol)
   Genes: ECW_m3154

66. N acetylmuramate 6 phosphate hydrolase, EC 4.2.1.126
   N acetylmuramate 6 phosphate + H2O → N Acetyl D glucosamine 6 phosphate + D Lactate  (cytosol)

67. N acetylglucosamine 6 phosphate deacetylase, EC 3.5.1.25
   N Acetyl D glucosamine 6 phosphate + H2O → Acetate + D Glucosamine 6 phosphate  (cytosol)
   Genes: ECW_m0728

68. glucosamine 6 phosphate deaminase, EC 3.5.99.6
   D Glucosamine 6 phosphate + H2O → D Fructose 6 phosphate + Ammonium  (cytosol)
   Genes: ECW_m0729

69. N acetylmannosamine 6 phosphate epimerase, EC 5.1.3.9
   N Acetyl D mannosamine 6 phosphate ⇌ N Acetyl D glucosamine 6 phosphate  (cytosol)
   Genes: ECW_m3490

70. N Acetylneuraminate lyase, EC 4.1.3.3
   N Acetylneuraminate → N Acetyl D mannosamine + Pyruvate  (cytosol)
   Genes: ECW_m3492

71. N acetyl D mannosamine kinase, EC 2.7.1.60
   N Acetyl D mannosamine + ATP → N Acetyl D mannosamine 6 phosphate + ADP + H+  (cytosol)
   Genes: ECW_m3489

72. adenosine hydrolase, EC 3.2.2.1, 3.2.2.7, 3.2.2.8
   Adenosine + H2O → Adenine + D Ribose  (cytosol)
   Genes: ECW_m0029

73. alcohol dehydrogenase glycerol, EC 1.1.1.21, 1.1.1.72
   D Glyceraldehyde + H+ + Nicotinamide adenine dinucleotide reduced ⇌ Glycerol + NAD+  (cytosol)
   Genes: ECW_m0434

74. Glycerol dehydrogenase, EC 1.1.1.6
   Glycerol + NAD+ → Dihydroxyacetone + H+ + Nicotinamide adenine dinucleotide reduced  (cytosol)
   Genes: ECW_m4302

75. Dihydroxyacetone phosphotransferase, EC 2.7.1.121
   Dihydroxyacetone + Phosphoenolpyruvate → Dihydroxyacetone phosphate + Pyruvate  (cytosol)
   Genes: ECW_m1286 and ECW_m1285 and ECW_m1284 and ECW_m2644 and ECW_m2645

76. glycerol kinase, EC 2.7.1.30
   ATP + Glycerol → ADP + Glycerol 3 phosphate + H+  (cytosol)
   Genes: ECW_m4278

77. glycerol 3 phosphatase, EC 3.1.3.2, 3.1.3.21
   Glycerol 3 phosphate + H2O → Glycerol + Phosphate  (cytosol)
   Genes: ECW_m0880

78. aldehyde dehydrogenase phenylacetaldehyde NAD
   H2O + NAD+ + Phenylacetaldehyde → 2 H+ + Nicotinamide adenine dinucleotide reduced + Phenylacetic acid  (cytosol)
   Genes: ECW_m1519

79. aldehyde dehydrogenase propanal NADP
   H2O + NADP+ + Propanal → 2 H+ + Nicotinamide adenine dinucleotide phosphate reduced + Propionate n C3 0  (cytosol)
   Genes: ECW_m3863

80. aldehyde dehydrogenase butanal NAD
   Butanal + H2O + NAD+ → Butyrate n C4 0 + 2 H+ + Nicotinamide adenine dinucleotide reduced  (cytosol)

81. allantoate amidohydrolase, EC 3.5.3.9
   Allantoate + 2 H2O + 2 H+ → CO2 + 2 Ammonium + Ureidoglycolate  (cytosol)
   Genes: ECW_m0587

82. ureidoglycolate dehydrogenase, EC 1.1.1.154, 1.1.1.350
   NAD+ + Ureidoglycolate → H+ + Nicotinamide adenine dinucleotide reduced + Oxalureate  (cytosol)
   Genes: ECW_m0588

83. altronate hydrolase, EC 4.2.1.7
   D Altronate → 2 Dehydro 3 deoxy D gluconate + H2O  (cytosol)
   Genes: ECW_m3358

84. 2 dehydro 3 deoxygluconokinase, EC 2.7.1.178, 2.7.1.45
   2 Dehydro 3 deoxy D gluconate + ATP → 2 Dehydro 3 deoxy D gluconate 6 phosphate + ADP + H+  (cytosol)
   Genes: ECW_m3789

85. L arabinose isomerase, EC 5.3.1.4, 5.3.1.5
   L Arabinose ⇌ L Ribulose  (cytosol)
   Genes: ECW_m0060

86. L ribulokinase L ribulose, EC 2.7.1.16
   ATP + L Ribulose → ADP + H+ + L Ribulose 5 phosphate  (cytosol)
   Genes: ECW_m0061

87. L ribulose phosphate 4 epimerase, EC 5.1.3.4
   L Ribulose 5 phosphate ⇌ D Xylulose 5 phosphate  (cytosol)
   Genes: ECW_m0059 or ECW_m4560 or ECW_m3857

88. L ascorbate 6 phosphate lactonase, EC 3.1.1, 3.1.1.-
   L ascorbate 6 phosphate + H2O → 3 keto L gulonate 6 phosphate + H+  (cytosol)
   Genes: ECW_m4554

89. 3 keto L gulonate 6 phosphate decarboxylase, EC 4.1.1.85
   3 keto L gulonate 6 phosphate + H+ → CO2 + L Xylulose 5 phosphate  (cytosol)
   Genes: ECW_m4558 or ECW_m3855

90. L xylulose 5 phosphate 3 epimerase, EC 5.-.-.-, 5.1.3.22
   L Xylulose 5 phosphate → L Ribulose 5 phosphate  (cytosol)
   Genes: ECW_m4559

91. Cinnamate dioxygenase, EC 1.14.12.19
   trans Cinnamate + H+ + Nicotinamide adenine dinucleotide reduced + O2 → cis 3 3 carboxyethenyl 3 5 cyclohexadiene 1 2 diol + NAD+  (cytosol)
   Genes: ECW_m2764 and ECW_m2765 and ECW_m2766 and ECW_m2768

92. 2 3 dihydroxycinnamate dehydrogenase, EC 1.3.1.87
   cis 3 3 carboxyethenyl 3 5 cyclohexadiene 1 2 diol + NAD+ → 2 3 dihydroxicinnamic acid + H+ + Nicotinamide adenine dinucleotide reduced  (cytosol)
   Genes: ECW_m2767

93. Cytidine hydrolase, EC 3.2.2.3, 3.2.2.8
   Cytidine + H2O → Cytosine + D Ribose  (cytosol)
   Genes: ECW_m2363 or ECW_m0705 or ECW_m0029

94. 2 3 diaminopropionate amonnia lyase, EC 4.3.1.15
   2 3 diaminopropionate + H2O → 2 Ammonium + Pyruvate  (cytosol)
   Genes: ECW_m3124

95. 2 5 diketo D gluconate reductase
   2 5 diketo D gluconate + H+ + Nicotinamide adenine dinucleotide phosphate reduced → 2 Dehydro L gulonate + NADP+  (cytosol)
   Genes: ECW_m3283 or ECW_m0204

96. 2 dehydro L gulonate reductase NADH
   2 Dehydro L gulonate + H+ + Nicotinamide adenine dinucleotide reduced → L Idonate + NAD+  (cytosol)
   Genes: ECW_m3825

97. L idonate 5 dehydrogenase, EC 1.1.1.264, 1.1.1.366
   5 Dehydro D gluconate + H+ + Nicotinamide adenine dinucleotide reduced ⇌ L Idonate + NAD+  (cytosol)
   Genes: ECW_m4627

98. 2 dehydro L gulonate reductase NADPH
   2 Dehydro L gulonate + H+ + Nicotinamide adenine dinucleotide phosphate reduced → L Idonate + NADP+  (cytosol)
   Genes: ECW_m3825

99. 2 5 diketo D gluconate reductase NADH
   2 5 diketo D gluconate + H+ + Nicotinamide adenine dinucleotide reduced → 5 Dehydro D gluconate + NAD+  (cytosol)
   Genes: ECW_m3825

100. L indonate 5 dehydrogenase NADP, EC 1.1.1.264
   5 Dehydro D gluconate + H+ + Nicotinamide adenine dinucleotide phosphate reduced → L Idonate + NADP+  (cytosol)
   Genes: ECW_m4627

101. 2 5 diketo D gluconate reductase NADPH, EC 1.1.1, 1.1.1.215
   2 5 diketo D gluconate + H+ + Nicotinamide adenine dinucleotide phosphate reduced → 5 Dehydro D gluconate + NADP+  (cytosol)
   Genes: ECW_m3825

102. 2 3 dioxo L gulonate reductase, EC 1.1.1.130
   2 3 Dioxo L gulonate + H+ + Nicotinamide adenine dinucleotide reduced → 3 Dehydro L gulonate + NAD+  (cytosol)
   Genes: ECW_m3849

103. 3 keto L gulonate kinase, EC 2.7.1.53
   3 Dehydro L gulonate + ATP → 3 keto L gulonate 6 phosphate + ADP + H+  (cytosol)
   Genes: ECW_m3854

104. L fucose isomerase, EC 5.3.1.3
   L Fucose ⇌ L fuculose  (cytosol)
   Genes: ECW_m3012

105. L fuculokinase, EC 2.7.1.51
   ATP + L fuculose → ADP + L Fuculose 1 phosphate + H+  (cytosol)
   Genes: ECW_m3013

106. beta fructofuranosidase, EC 3.2.1.26
   H2O + Sucrose 6 phosphate → D Fructose + D Glucose 6 phosphate  (cytosol)

107. fructose 1 phosphate kinase, EC 2.7.1.56
   ATP + D Fructose 1 phosphate → ADP + D Fructose 1 6 bisphosphate + H+  (cytosol)
   Genes: ECW_m2369

108. fructoselysine 3 epimerase
   psicoselysine ⇌ fructoselysine  (cytosol)
   Genes: ECW_m3628

109. Fructoselysine Kinase
   ATP + fructoselysine → ADP + fructoselysine Phosphate + H+  (cytosol)
   Genes: ECW_m3629

110. glycerol 2 phosphate phosphatase periplasmic, EC 3.1.3.19
   Glycerol 2 phosphate + H2O → Glycerol + Phosphate  (periplasm)
   Genes: ECW_m4420

111. galactarate dehydratase, EC 4.2.1.42
   D Galactarate → 5 Dehydro 4 deoxy D glucarate + H2O  (cytosol)
   Genes: ECW_m3396

112. 5 dehydro 4 deoxyglucarate aldolase, EC 4.1.2.20
   5 Dehydro 4 deoxy D glucarate → 2 Hydroxy 3 oxopropanoate + Pyruvate  (cytosol)
   Genes: ECW_m3394

113. hydroxypyruvate isomerase, EC 5.3.1.22
   Hydroxypyruvate ⇌ 2 Hydroxy 3 oxopropanoate  (cytosol)
   Genes: ECW_m0580

114. tartronate semialdehyde reductase, EC 1.1.1, 1.1.1.60
   2 Hydroxy 3 oxopropanoate + H+ + Nicotinamide adenine dinucleotide reduced ⇌ R Glycerate + NAD+  (cytosol)
   Genes: ECW_m0581 or ECW_m3393

115. L galactonate oxidoreductase, EC 1.1.1.
   L Galactonate + NAD+ → H+ + Nicotinamide adenine dinucleotide reduced + D Tagaturonate  (cytosol)
   Genes: ECW_m4718

116. glucuronate isomerase D galacturonate, EC 5.3.1.12
   D Galacturonate ⇌ D Tagaturonate  (cytosol)
   Genes: ECW_m3359

117. tagaturonate reductase, EC 1.1.1.58
   D Altronate + NAD+ ⇌ H+ + Nicotinamide adenine dinucleotide reduced + D Tagaturonate  (cytosol)
   Genes: ECW_m1650

118. galactonate dehydratase, EC 4.2.1.140, 4.2.1.6
   D Galactonate → 2 Dehydro 3 deoxy D galactonate + H2O  (cytosol)
   Genes: ECW_m3991

119. 2 dehydro 3 deoxygalactonokinase, EC 2.7.1.178, 2.7.1.58
   2 Dehydro 3 deoxy D galactonate + ATP → 2 Dehydro 3 deoxy D galactonate 6 phosphate + ADP + H+  (cytosol)
   Genes: ECW_m3993

120. aldose 1 epimerase, EC 5.1.3.3
   beta D Galactose → D Galactose  (periplasm)
   Genes: ECW_m0811

121. a galactosidase melibiose, EC 3.2.1.22
   H2O + Melibiose → D Galactose + D Glucose  (cytosol)
   Genes: ECW_m4479

122. galactokinase, EC 2.7.1.6
   ATP + D Galactose ⇌ ADP + alpha D Galactose 1 phosphate + H+  (cytosol)
   Genes: ECW_m0812 or ECW_m2202

123. glucarate dehydratase, EC 4.2.1.40
   D Glucarate → 5 Dehydro 4 deoxy D glucarate + H2O  (cytosol)
   Genes: ECW_m2996 or ECW_m2997

124. Galactitol 1 phosphate dehydrogenase, EC 1.1.1.251, 1.1.1.
   Galactitol 1 phosphate + NAD+ ⇌ H+ + Nicotinamide adenine dinucleotide reduced + D Tagatose 6 phosphate  (cytosol)
   Genes: ECW_m2292

125. Phosphofructokinase, EC 2.7.1.11, 2.7.1.144, 2.7.1.56
   ATP + D Tagatose 6 phosphate → ADP + H+ + D Tagatose 1 6 biphosphate  (cytosol)
   Genes: ECW_m4268

126. glucuronate isomerase D glucuronate, EC 5.3.1.12
   D Glucuronate ⇌ D Fructuronate  (cytosol)
   Genes: ECW_m3359

127. Mannonate oxidoreductase, EC 1.1.1.57
   D Mannonate + NAD+ ⇌ D Fructuronate + H+ + Nicotinamide adenine dinucleotide reduced  (cytosol)
   Genes: ECW_m4680

128. Hydroxypyruvate reductase NADH, EC 1.1.1.26, 1.1.1.29, 1.1.1.81
   H+ + Hydroxypyruvate + Nicotinamide adenine dinucleotide reduced → R Glycerate + NAD+  (cytosol)
   Genes: ECW_m1141 or ECW_m3825

129. Hydroxypyruvate reductase NADPH, EC 1.1.1, 1.1.1.79, 1.1.1.81
   H+ + Hydroxypyruvate + Nicotinamide adenine dinucleotide phosphate reduced → R Glycerate + NADP+  (cytosol)
   Genes: ECW_m3825 or ECW_m1141

130. b galactosidase, EC 3.2.1.108, 3.2.1.23
   H2O + Lactose → D Galactose + D Glucose  (cytosol)
   Genes: ECW_m0422

131. b galactosidase, EC 3.2.1.108, 3.2.1.23
   H2O + Lactose → D Galactose + D Glucose  (periplasm)
   Genes: ECW_m2334

132. Lyxose isomerase, EC 5.3.1.-
   L Lyxose → L Xylulose  (cytosol)
   Genes: ECW_m4212

133. L xylulokinase, EC 2.7.1.53
   ATP + L Xylulose → ADP + H+ + L Xylulose 5 phosphate  (cytosol)
   Genes: ECW_m0061 or ECW_m3854

134. malate decarboxylating oxidoreductase decarboxylating, EC 1.1.1.83
   D Malate + NAD+ → CO2 + Nicotinamide adenine dinucleotide reduced + Pyruvate  (cytosol)
   Genes: ECW_m1969

135. 2 O alpha mannosyl 6 phosphate D glycerate hydrolase, EC 3.2.1.170
   H2O + 2 alpha D Mannosyl 6 phosphate D glycerate → R Glycerate + D Mannose 6 phosphate  (cytosol)
   Genes: ECW_m0786

136. mannose 6 phosphate phosphatase
   H2O + D Mannose 6 phosphate → D Mannose + Phosphate  (cytosol)
   Genes: ECW_m0880

137. hexokinase D mannoseATP, EC 2.7.1.1, 2.7.1.7
   ATP + D Mannose → ADP + H+ + D Mannose 6 phosphate  (cytosol)

138. phosphomannomutase, EC 5.4.2.8
   D Mannose 1 phosphate ⇌ D Mannose 6 phosphate  (cytosol)
   Genes: ECW_m2190 or ECW_m2205

139. D mannonate hydrolyase, EC 4.2.1.8
   D Mannonate → 2 Dehydro 3 deoxy D gluconate + H2O  (cytosol)
   Genes: ECW_m4679

140. 2 Oxobutanoate formate lyase, EC 2.3.1, 2.3.1.54
   2 Oxobutanoate + CoA → Formate + Propanoyl CoA  (cytosol)
   Genes: ((ECW_m1012 and ECW_m1013) and ECW_m2808) or (ECW_m1012 and ECW_m1013) or (ECW_m1012 and ECW_m3383)

141. Phosphoglycolate phosphatase, EC 3.1.3.18
   2 Phosphoglycolate + H2O → Glycolate + Phosphate  (cytosol)
   Genes: ECW_m3640

142. Glycolate oxidase
   Glycolate + Ubiquinone 8 → Glyoxylate + Ubiquinol 8  (cytosol)
   Genes: ECW_m3246 and ECW_m3244 and ECW_m3245

143. Glycolate oxidase
   Glycolate + Menaquinone 8 → Glyoxylate + Menaquinol 8  (cytosol)
   Genes: ECW_m3246 and ECW_m3244 and ECW_m3245

144. Glycolate oxidase
   2 Demethylmenaquinone 8 + Glycolate → 2 Demethylmenaquinol 8 + Glyoxylate  (cytosol)
   Genes: ECW_m3246 and ECW_m3244 and ECW_m3245

145. Phytase periplasm
   6 H2O + myo Inositol hexakisphosphate → myo Inositol + 6 Phosphate  (periplasm)
   Genes: ECW_m1091

146. phosphopentomutase, EC 5.4.2, 5.4.2.2, 5.4.2.7
   alpha D Ribose 1 phosphate ⇌ alpha D Ribose 5 phosphate  (cytosol)
   Genes: ECW_m4745 or ECW_m3635

147. ribose 5 phosphate phosphatase
   H2O + alpha D Ribose 5 phosphate → Phosphate + D Ribose  (cytosol)
   Genes: ECW_m0880

148. phosphopentomutase 2 deoxyribose, EC 5.4.2.7
   2 Deoxy D ribose 1 phosphate ⇌ 2 Deoxy D ribose 5 phosphate  (cytosol)
   Genes: ECW_m4745

149. deoxyribose phosphate aldolase, EC 4.1.2.4
   2 Deoxy D ribose 5 phosphate → Acetaldehyde + Glyceraldehyde 3 phosphate  (cytosol)
   Genes: ECW_m4743

150. Phenylpropanoate Dioxygenase, EC 1.14.12.19
   H+ + Nicotinamide adenine dinucleotide reduced + O2 + Phenylpropanoate → cis 3 3 carboxyethyl 3 5 cyclohexadiene 1 2 diol + NAD+  (cytosol)
   Genes: ECW_m2764 and ECW_m2765 and ECW_m2766 and ECW_m2768

151. 2 3 dihydroxyphenylpropionate dehydrogenase, EC 1.3.1.87
   cis 3 3 carboxyethyl 3 5 cyclohexadiene 1 2 diol + NAD+ → 3 2 3 Dihydroxyphenyl propanoate + H+ + Nicotinamide adenine dinucleotide reduced  (cytosol)
   Genes: ECW_m2767

152. ribose 1 phosphokinase
   ATP + alpha D Ribose 1 phosphate → ADP + H+ + D Ribose 1 5 bisphosphate  (cytosol)

153. ribose 1 5 bisphosphokinase, EC 2.7.4.23
   ATP + D Ribose 1 5 bisphosphate → ADP + 5 Phospho alpha D ribose 1 diphosphate  (cytosol)
   Genes: ECW_m4455

154. ribose 5 phosphate phosphatase
   H2O + alpha D Ribose 5 phosphate → Phosphate + D Ribose  (periplasm)
   Genes: ECW_m4420

155. L rhamnose isomerase, EC 5.3.1.14
   L Rhamnose ⇌ L Rhamnulose  (cytosol)
   Genes: ECW_m4212

156. rhamnulokinase, EC 2.7.1.5
   ATP + L Rhamnulose → ADP + H+ + L Rhamnulose 1 phosphate  (cytosol)
   Genes: ECW_m4213

157. L tartrate dehydratase, EC 4.2.1.32
   L tartrate → H2O + Oxaloacetate  (cytosol)
   Genes: ECW_m3328 and ECW_m3329

158. Taurine dioxygenase, EC 1.14.11.17
   2 Oxoglutarate + O2 + Taurine → Aminoacetaldehyde + CO2 + H+ + Sulfite + Succinate  (cytosol)
   Genes: ECW_m0442

159. alpha alpha trehalase periplasm, EC 3.2.1.28
   H2O + Trehalose → 2 D Glucose  (periplasm)
   Genes: ECW_m1283

160. UDP N acetyl D galactosamine pyrophosphohydrolase periplasm, EC 3.6.1.45
   H2O + UDP N acetyl D galactosamine → N Acetyl D galactosamine 1 phosphate + 2 H+ + UMP  (periplasm)
   Genes: ECW_m0552

161. N acetyl D galactosamine 1 phosphatase periplasm, EC 3.1.3.10
   N Acetyl D galactosamine 1 phosphate + H2O → N Acetyl D galactosamine + Phosphate  (periplasm)

162. UDP N acetyl D glucosamine pyrophosphohydrolase periplasm, EC 3.6.1.45
   H2O + UDP N acetyl D glucosamine → N Acetyl D glucosamine 1 phosphate + 2 H+ + UMP  (periplasm)
   Genes: ECW_m0552

163. N acetyl D glucosamine 1 phosphatase periplasm, EC 3.1.3.10
   N Acetyl D glucosamine 1 phosphate + H2O → N Acetyl D glucosamine + Phosphate  (periplasm)

164. UDPgalactose pyrophosphohydrolase, EC 3.6.1.45
   H2O + UDPgalactose → alpha D Galactose 1 phosphate + 2 H+ + UMP  (periplasm)
   Genes: ECW_m0552

165. D galactose 1 phosphatase, EC 3.1.3.94
   alpha D Galactose 1 phosphate + H2O → D Galactose + Phosphate  (periplasm)
   Genes: ECW_m1112

166. UDPglucose pyrophosphohydrolase, EC 3.6.1.45, 3.6.1.8, 3.6.1.9
   H2O + UDPglucose → D Glucose 1 phosphate + 2 H+ + UMP  (periplasm)
   Genes: ECW_m0552

167. UDP D glucuronate pyrophosphohydrolase periplasm
   H2O + UDP D glucuronate → D Glucuronate 1 phosphate + 2 H+ + UMP  (periplasm)
   Genes: ECW_m0552

168. Glucuronate 1 phosphate phosphatase periplasm
   D Glucuronate 1 phosphate + H2O → D Glucuronate + Phosphate  (periplasm)

169. Uridine hydrolase, EC 3.2.2.3
   H2O + Uridine → D Ribose + Uracil  (cytosol)
   Genes: ECW_m2363 or ECW_m0705 or ECW_m0029

170. xylose isomerase, EC 5.3.1.5
   D Xylose ⇌ D Xylulose  (cytosol)
   Genes: ECW_m3839

171. xylulokinase, EC 2.7.1.17
   ATP + D Xylulose → ADP + H+ + D Xylulose 5 phosphate  (cytosol)
   Genes: ECW_m3838 or ECW_m0061

172. cellobiose hydrolase, EC 3.2.1.21, 3.2.1.74
   Cellobiose → 2 D Glucose  (cytosol)
   Genes: ECW_m1662

173. cellobiose hydrolase, EC 3.2.1.86
   Cellobiose 6 phosphate → D Glucose + D Glucose 6 phosphate  (cytosol)
   Genes: ECW_m1662

174. sucrose hydrolase, EC 2.4.1.10, 2.4.1.4, 2.4.1.9
   Sucrose + H2O → D Glucose + D Fructose  (cytosol)
   Genes: ECW_m2596

175. Salicin hydrolase, EC 3.2.1.21
   H2O + Salicin → 2 Hydroxymethyl phenol + D Glucose  (cytosol)
   Genes: ECW_m1662

176. 6 phospho beta glucosidase, EC 3.2.1.86
   H2O + Salicin 6 phosphate → 2 Hydroxymethyl phenol + D Glucose 6 phosphate  (cytosol)
   Genes: ECW_m1662

177. gamma glutamyl gamma aminobutyric acid dehydrogenase, EC 1.2.1.-
   gamma glutamyl gamma butyraldehyde + H2O + NADP+ ⇌ gamma glutamyl gamma aminobutyric acid + 2 H+ + Nicotinamide adenine dinucleotide phosphate reduced  (cytosol)
   Genes: ECW_m1396

178. gamma glutamyl gamma aminobutyric acid hydrolase, EC 3.5.1.94
   gamma glutamyl gamma aminobutyric acid + H2O → 4 Aminobutanoate + L Glutamate  (cytosol)
   Genes: ECW_m1394

179. gamma glutamyl putrescine synthase, EC 6.3.1.11
   ATP + L Glutamate + Putrescine → ADP + gamma glutamyl putrescine + H+ + Phosphate  (cytosol)
   Genes: ECW_m1393

180. gamma glutamyl putrescine oxidase
   gamma glutamyl putrescine + H2O + O2 → gamma glutamyl gamma butyraldehyde + Hydrogen peroxide + Ammonium  (cytosol)
   Genes: ECW_m1397